Pathway: (R)-pantothenate biosynthesis
Organism: Mycobacterium bovis (strain BCG / Tokyo 172 / ATCC 35737 / TMC 1019)

Class: Cofactor biosynthesis

Sub-pathway: beta-alanine from L-aspartate
Step 1 of 1: Aspartate 1-decarboxylase, gene panD (JTY_3666), UniProt C1AI59, EC 4.1.1.11
  L-aspartate + H(+) = beta-alanine + CO2 [RHEA:19497]
  Cofactors: pyruvate
  Location: Cytoplasm
  Function: Catalyzes the pyruvoyl-dependent decarboxylation of aspartate to produce beta-alanine.
  Evidence for the pathway: by sequence model
